Organism: Drosophila melanogaster

Components:
- Sec61beta (UniProt Q7JZN0)
- Sec61alpha (UniProt Q8STG9)
- CG8860 (Protein transport protein Sec61 gamma-1 subunit, UniProt Q9V668)

Evidence: biological system reconstruction evidence based on inference from background scientific knowledge used in manual assertion (ECO:0005547)
References: PMID 35940906, PMID 15901661, PMID 34884562

Complex: SEC61 translocon complex, SEC61G1 variant
Complex Portal accession: CPX-2647

Translocates hydrophilic polypeptide segments of newly synthesized proteins across the endoplasmic reticulum membrane and integrates hydrophobic transmembrane segments into the membrane for subsequent transport to other subcellular locations via vesicular trafficking. The complex associates with several other molecular machines and enzymes, such as the ribosome, the SEC62-SEC63 complex, and oligosaccharyltransferase complex which selectively glycosylates nascent polypeptide chains in the endoplasmic reticulum.

Properties: The SEC61 complex forms a water-filled channel to allow passage of hydrophilic polypeptides across the membrane The complex acts as a receptor for the ribosome via its cytosolic loops. The alignment of the ribosomal tunnel with the central pore of the complex allows direct movement of the nascent chain from the ribosomal tunnel exit across or into the membrane.

Gene Ontology: Sec61 translocon complex (GO:0005784); signal sequence binding (GO:0005048); SRP-dependent cotranslational protein targeting to membrane, translocation (GO:0006616)